Possible Homo sapiens genes, matched automatically to the figure's text: MYBBP1A, IGFBP4, FRMD3, NOTCH1, NOTCH2, HES1, JAG2, FOXK1, HES5, HEY1, CRTC1, TCF7L2, JUN, MYC, GLI2, ROCK1, ROCK2, CTNNB1, APC

Caption: The dual role of Notch signaling in tumor development. The Notch signaling pathway plays both oncogenic and tumor-suppressive roles in the tumor microenvironment. (A) The oncogenic functions of the notch pathway. MYBBP1A activates the Notch pathway by inhibiting IGFBP4, thereby promoting the EMT of hepatocellular carcinoma. CD146 upregulates the expression of JAG2 by activating the NF-κB signaling pathway, ultimately enhancing the self-renewal ability and chemotherapy resistance of liver cancer cells. Ntoch2 promotes tumor cell proliferation by activating TCF7L2 and downstream target gene MYC and JUN. CRTC1 enhances the tumor immunosuppressive effect through the Notch1/Akt signaling pathway. (B) Tumor suppressor functions of the notch pathway. FRMD3 inhibits breast cancer by promoting the degradation of Disheveled-2 and activating the Notch signaling pathway. Notch1 inhibits the malignant proliferation of keratinocytes by negatively regulating ROCK1/2 and MRCKα. Notch1 inhibits skin cancer by suppressing the β-catenin signaling pathway and preventing the continuous expression of Gli2
Paper: Notch signaling in the tumor microenvironment: recent advances and targeted therapeutics. Di Chen, et al. Mol Cancer. 2026;25(NA). PMC12952144, F2
Pathway figure: Dual role of Notch signaling in tumor development
